Organism: Homo sapiens
Source: PhosphoSitePlus regulatory sites

Modified sites with a known effect (14):
- Y12 phosphorylation: NVLAKALyDNVAESP | domain SH3_1 | function: molecular association, regulation; intracellular localization; phosphorylation; enzymatic activity, induced | process: carcinogenesis, induced; cell motility, induced; cell adhesion, inhibited | protein binding: PTP-PEST (disrupted); FAK (disrupted) | note: inhibits tyrosine phosphorylation, induces gelatinase activity | PMID 21937722
- Y128 phosphorylation: SKAQQGLyQVPGPSP | function: phosphorylation | process: carcinogenesis, induced; cell motility, induced; cell growth, induced; cell adhesion, altered | note: pY88 paxillin activates p130cas-PI3K-AKT signaling axis. | PMID 22710723; 27447856
- S139 phosphorylation: GPSPQFQsPPAKQTS | function: intracellular localization | process: cell motility, altered | PMID 19454314
- Y165 phosphorylation: PSPATDLyQVPPGPG | function: activity, induced | process: carcinogenesis, induced; cell motility, induced; cell adhesion, induced; cytoskeletal reorganization | PMID 22084245; 34169835
- Y234 phosphorylation: AQPEQDEyDIPRHLL | process: cell growth, induced | note: metastases | PMID 26867768
- Y249 phosphorylation: APGPQDIyDVPPVRG | process: carcinogenesis, induced; cell growth, induced; transcription, induced | PMID 26867768; 34192548
- Y267 phosphorylation: SQYGQEVyDTPPMAV | process: cell growth, induced | note: metastases | PMID 26867768
- Y287 phosphorylation: RDPLLEVyDVPPSVE | process: cell growth, induced | note: metastases | PMID 26867768
- Y306 phosphorylation: PSNHHAVyDVPPSVS | process: cell growth, induced | note: metastases | PMID 26867768
- Y327 phosphorylation: PLLREETyDVPPAFA | function: molecular association, regulation; acetylation | process: DNA repair, induced; transcription, induced | protein binding: RBBP4 (induced) | other binding: DNA (induced) | note: induces H4K16 acetylation | PMID 37182100
- Y410 phosphorylation: GVVDSGVyAVPPPAE | process: carcinogenesis, induced; cell motility, inhibited | PMID 35081345
- S437 phosphorylation: SSTGSTRsSQSASSL | function: intracellular localization | process: cell motility, altered | PMID 19454314
- S639 phosphorylation: IQSRPLPsPPKFTSQ | function: intracellular localization | process: cell motility, altered | PMID 19454314
- Y664 phosphorylation: EGGWMEDyDYVHLQG | domain CAS_C | process: carcinogenesis, induced; cell motility, induced; cell adhesion, induced; cytoskeletal reorganization | note: P130Cas phosphorylation is important in development of peripheral adhesion complexes, oncogenic signaling, and cell migration. | PMID 22084245

Protein: BCAR1 (BCAR1 scaffold protein, Cas family member)
Protein type: Adaptor/scaffold; Motility/polarity/chemotaxis
UniProt: P56945
